BTZ-conjugated TiN NPs via reversible boronate ester bonds for synergistic unfolded protein response (UPR) activation through combination of proteasome inhibition and sonodynamic therapy (SDT)
PMC12964231
